TSKU
Organism: Gallus gallus
Protein name: Tsukushi

Receptors in cell-cell communication lists:
- FZD3 (Frizzled-3 (Fragment)): listed by ConnectomeDB2025; inferred from the human pair; PMID 33790026
- FZD4 (Frizzled-4): listed by ConnectomeDB2025; PMID 21856951